RRP8 (ribosomal RNA processing 8)
Homo sapiens, CollecTRI2

Regulator class: candidate transcription cofactor
Content: signed links from curated resources and from text mining of abstracts (ExTRI2); counts in brackets are statements of an increase or a decrease

Repressed targets (2):
- TP53 (tumor protein p53): ExTRI2; PMID 27149924
- RPL11 (ribosomal protein L11): ExTRI2; PMID 27149924
